1,3-dihydroxy-4,4,5,5-tetramethyl-2-(4-carboxyphenyl)tetrahydroimidazole
Mus musculus, Comparative Toxicogenomics Database, MeSH C079393

Interactions in context:
- 1,3-dihydroxy-4,4,5,5-tetramethyl-2-(4-carboxyphenyl)tetrahydroimidazole inhibits the reaction [Bortezomib results in increased cleavage of CASP3 protein] (PMID 30482226)
- 1,3-dihydroxy-4,4,5,5-tetramethyl-2-(4-carboxyphenyl)tetrahydroimidazole inhibits the reaction [[Chloroquine co-treated with Bortezomib] results in increased cleavage of CASP3 protein] (PMID 30482226)
- 1,3-dihydroxy-4,4,5,5-tetramethyl-2-(4-carboxyphenyl)tetrahydroimidazole inhibits the reaction [Chloroquine results in increased cleavage of CASP3 protein] (PMID 30482226)
- 1,3-dihydroxy-4,4,5,5-tetramethyl-2-(4-carboxyphenyl)tetrahydroimidazole inhibits the reaction [Nitroprusside results in increased cleavage of CASP3 protein] (PMID 30482226)
- 1,3-dihydroxy-4,4,5,5-tetramethyl-2-(4-carboxyphenyl)tetrahydroimidazole inhibits the reaction [[Chloroquine co-treated with Bortezomib] results in increased expression of CEBPB protein alternative form] (PMID 30482226)
- 1,3-dihydroxy-4,4,5,5-tetramethyl-2-(4-carboxyphenyl)tetrahydroimidazole inhibits the reaction [Nitroprusside results in increased expression of CEBPB protein alternative form] (PMID 30482226)
- 1,3-dihydroxy-4,4,5,5-tetramethyl-2-(4-carboxyphenyl)tetrahydroimidazole inhibits the reaction [[Chloroquine co-treated with Bortezomib] results in increased expression of DDIT3 protein] (PMID 30482226)
- 1,3-dihydroxy-4,4,5,5-tetramethyl-2-(4-carboxyphenyl)tetrahydroimidazole inhibits the reaction [Nitroprusside results in increased expression of DDIT3 protein] (PMID 30482226)
- 1,3-dihydroxy-4,4,5,5-tetramethyl-2-(4-carboxyphenyl)tetrahydroimidazole inhibits the reaction [[Chloroquine co-treated with Bortezomib] results in increased expression of TRIB3 protein] (PMID 30482226)
- 1,3-dihydroxy-4,4,5,5-tetramethyl-2-(4-carboxyphenyl)tetrahydroimidazole inhibits the reaction [Nitroprusside results in increased expression of TRIB3 protein] (PMID 30482226)
